# Prednazate (USAN/INN)
KEGG drug D05600

[Properties]
Formula: C25H32O8. C21H26ClN3OS
Exact mass: 863.3582
Mol weight: 864.48
Component: Prednisolone hemisuccinate, Perphenazine

[Efficacy]
Anti-inflammatory

[Cross-references]
CAS: 5714-75-0
PubChem: 47207263
LigandBox: D05600
